Klf2: innate immunity interactions
Curated in InnateDB. Organism: Mus musculus.

- Klf2 interacts with Sell (physical association; Sell dna). chromatin immunoprecipitation assays, T cell, T-cell lymphoma cell, PMID 19041738
- Klf2 interacts with Tal1 (physical association; Klf2 dna). chromatin immunoprecipitation assay, hematopoietic progenitor cell, hematopoietic cell line, PMID 19346495